Organism: Mus musculus
Source: CORUM 5.0

Subunits:
- Kcnb2
- Kcns2

Complex: Kcns2-Kcnb2 complex